Type: protein
Organism: Homo sapiens

Curated causal relations that act on it:
BCR-ABL (fusion protein) up-regulates the activity of [this protein] (indirect).
  Evidence (PMID 8402896; Chlorocebus aethiops): BCR-ABL-induced oncogenesis is mediated by direct interaction with the SH2 domain of the GRB-2 adaptor protein. Mutation of Y177 to phenylalanine (Y177F) abolishes GRB-2 binding and abrogates BCR-ABL-induced Ras activation.

MVD (Diphosphomevalonate decarboxylase) stabilizes [this protein] (indirect).
  Evidence (PMID 12646231; Chlorocebus aethiops): An overexpression of mot-2 resulted in reduced level of Ras and phosphorylated ERK2. These were rescued by co-expression of MPD from an exogenous promoter demonstrating a functional link between mot-2, MPD, and Ras. Ras and its oncogenic forms act as key players in controlling proliferation of normal and cancerous cells. Assigning mot-2 upstream of p21Ras offers an important mechanism for influence over cell proliferation. Therefore, we ra tionaled to investigate if overexpression of MPD could affect the steady state levels of Ras by affecting its prenylationTransient transfections of MPD-myc in COS 7 cells resulted in higher stable levels of Ras as compared to the untransfected cells (Fig. 3A, compare lanes 4 and 8 and Fig. 3B)

RASGEF1A (Ras-GEF domain-containing family member 1A) up-regulates [this protein] by binding.
  Evidence (PMID 19201597; Homo sapiens): Gefs catalyse the transition from gdp-bound, inactive ras to gtp-bound, active ras.

RASGEF1B (Ras-GEF domain-containing family member 1B) up-regulates [this protein] by binding.
  Evidence (PMID 19201597; Homo sapiens): Gefs catalyse the transition from gdp-bound, inactive ras to gtp-bound, active ras.

RASGEF1C (Ras-GEF domain-containing family member 1C) up-regulates [this protein] by binding.
  Evidence (PMID 19201597; Homo sapiens): Gefs catalyse the transition from gdp-bound, inactive ras to gtp-bound, active ras.

PTPN11 (Tyrosine-protein phosphatase non-receptor type 11) up-regulates the activity of [this protein] by dephosphorylation at Tyr32 (QNHFVDEyDPTIEDS).
  Evidence (PMID 26617336; Homo sapiens, HEK-293 cell): Here we identify SHP2 as the ubiquitously expressed tyrosine phosphatase that preferentially binds to and dephosphorylates Ras to increase its association with Raf and activate downstream proliferative Ras/ERK/MAPK signalling.

RAPGEF5 (Rap guanine nucleotide exchange factor 5) up-regulates [this protein] as a guanine nucleotide exchange factor.
  Evidence (PMID 19201597; Homo sapiens): Gefs catalyse the transition from gdp-bound, inactive ras to gtp-bound, active ras.

RAPGEF6 (Rap guanine nucleotide exchange factor 6) up-regulates [this protein] as a guanine nucleotide exchange factor.
  Evidence (PMID 19201597; Homo sapiens): Gefs catalyse the transition from gdp-bound, inactive ras to gtp-bound, active ras.

SOS1 (Son of sevenless homolog 1) up-regulates the activity of [this protein] as a guanine nucleotide exchange factor.
  Evidence (PMID 11560935; Homo sapiens, neuron): Sos and Ras-GRF are two families of guanine nucleotide exchange factors that activate Ras proteins in cells. Sos proteins are ubiquitously expressed and are activated in response to cell-surface tyrosine kinase stimulation Sos1 and Ras-GRF1 activate the Ras proteins Ha-Ras, N-Ras, and Ki-Ras
  Evidence (PMID 21779497; Homo sapiens): Grb2 binds and activates sos, which then activates ras, and this activates p110 independently of p85.

GOLGA7 (Golgin subfamily A member 7) up-regulates the activity of [this protein] by palmitoylation.
  Evidence (PMID 16000296; Homo sapiens, HEK-293 cell): Covalent lipid modifications mediate the membrane attachment and biological activity of Ras proteins. All Ras isoforms are farnesylated and carboxyl-methylated at the terminal cysteine; H-Ras and N-Ras are further modified by palmitoylation. Here we report that H- and N-Ras are palmitoylated by a human protein palmitoyltransferase encoded by the ZDHHC9 and GCP16 genes. DHHC9 is an integral membrane protein that contains a DHHC cysteine-rich domain. GCP16 encodes a Golgi-localized membrane protein.

ZDHHC9 (Palmitoyltransferase ZDHHC9) up-regulates the activity of [this protein] by palmitoylation.
  Evidence (PMID 16000296; Homo sapiens, HEK-293 cell): Covalent lipid modifications mediate the membrane attachment and biological activity of Ras proteins. All Ras isoforms are farnesylated and carboxyl-methylated at the terminal cysteine; H-Ras and N-Ras are further modified by palmitoylation. Here we report that H- and N-Ras are palmitoylated by a human protein palmitoyltransferase encoded by the ZDHHC9 and GCP16 genes. DHHC9 is an integral membrane protein that contains a DHHC cysteine-rich domain. GCP16 encodes a Golgi-localized membrane protein.

STK19 (Winged helix repair factor 1) up-regulates the activity of [this protein] by phosphorylation at Ser89 (FAINNSKsFADINLY).
  Evidence (PMID 30712867; Homo sapiens, SK-MEL-2 cell): STK19 Phosphorylates [this protein] Protein at Serine 89 STK19 phosphorylates [this protein] to enhance its binding to its downstream effectors and promotes oncogenic [this protein]-mediated melanocyte malignant transformation. 

DAB2IP (Disabled homolog 2-interacting protein) down-regulates the activity of [this protein] as a GTPase-activating protein.
  Evidence (PMID 27858941; Homo sapiens): The GAP domain of DAB2IP is homologous to other Ras-GAPs, such as GAP120 and neurofibromin (NF1), and can stimulate the GTPase activity of RAS proteins both in vitro and in cancer cell lines. DAB2IP is able to stimulate in vitro and in vivo the GTPase activity of RAS proteins (H-Ras, K-Ras, and N-Ras) facilitating GTP hydrolysis to GDP.

AR (Androgen receptor) represses the expression of [this protein] by transcriptional regulation (indirect).
  Evidence (PMID 16281084; Homo sapiens, LNCaP cell): After AR antagonist flutamide treatment, three hundred and twenty-six genes (3.93%) expressed differentially, 97 down-regulated and 219 up-regulated. Among them, eight up-regulated genes might be cell cycle-related, namely CDC10, [this protein], BTG1, Wee1, CLK3, DKFZP564A122, CDKN1A and BTG2. The CDKN1A and BTG1 gene mRNA expression was confirmed to be higher in the experimental group by RT-PCR, while p53 mRNA expression had no significant changes.

Regulated entity: NRAS
Identifier: P01111
Protein name: GTPase NRas